Automatic matches of the figure's words to Homo sapiens gene names (unchecked): TGFB2, PDGFB, PDGFD, TGFB3, PDGFC, PDGFA, CNR1, LOXL2, FUT1, TGFB1

Caption: Phenotypic pathway of hepatic stellate cells (HSCs).Hepatocyte damage causes an inflammatory reaction which leads to activation of hepatic stellate cells (HSCs). Continuous liver injury causes perpetuation of activated HSCs in the liver, and they become myofibroblasts. Myofibroblasts proliferate in response to various kinds of cytokines and produce extracellular matrix proteins (ECMs). Myofibroblasts undergo apoptosis or inactivation when the underlying causative etiologies are cleared.
Paper: New Developments on the Treatment of Liver Fibrosis. Yukinori Koyama, et al. Dig Dis. ;34(5):589-596. PMC4961096, Fig. 2
Pathway figure: Phenotypic pathway of hepatic stellate cells (HSCs).Hepatocyte damage causes an inflammatory reaction which leads to activation of hepatic stellate cells (HSCs)
